OptFlux repository model iBT721: Alanine and aspartate metabolism
Organism: Lactiplantibacillus plantarum WCFS1
2 reactions and 2 genes.

1. asparagine synthetase, EC 6.3.1.1
   L Aspartate + ATP + Ammonium => AMP + L Asparagine + H + Diphosphate  (cytosol)
   Genes: lp_0957

2. L aspartase, EC 4.3.1.1
   L Aspartate => Fumarate + Ammonium  (cytosol)
   Genes: lp_2830